beta-N-methylamino-L-alanine
organism not stated, Comparative Toxicogenomics Database, MeSH C001824

Beta-N-methylamino-L-alanine results in increased activity of protein:
- GRM5 (PMID 28470569)

Interactions in context:
- salubrinal inhibits the reaction [beta-N-methylamino-L-alanine results in increased expression of BAX protein] (PMID 27748814)
- salubrinal inhibits the reaction [beta-N-methylamino-L-alanine results in increased cleavage of CASP3 protein] (PMID 27748814)
- salubrinal inhibits the reaction [beta-N-methylamino-L-alanine results in increased cleavage of CASP9 protein] (PMID 27748814)
- salubrinal inhibits the reaction [beta-N-methylamino-L-alanine results in increased expression of DDIT3 protein] (PMID 27748814)
- salubrinal inhibits the reaction [beta-N-methylamino-L-alanine results in increased phosphorylation of EIF2S1 protein] (PMID 27748814)
- salubrinal inhibits the reaction [beta-N-methylamino-L-alanine results in increased phosphorylation of MAPK8 protein] (PMID 27748814)

Effects on cell and tissue processes:
- beta-N-methylamino-L-alanine results in increased AMPA selective glutamate receptor signaling pathway (PMID 28470569)
- [Bicarbonates results in increased carbamoylation of beta-N-methylamino-L-alanine] which results in increased excitatory chemical synaptic transmission (PMID 28921378)
- beta-N-methylamino-L-alanine results in increased NMDA selective glutamate receptor signaling pathway (PMID 28470569)
